H2S2O3 (cpd00268) in ModelSEED biochemistry

formula HO3S2, charge -1, mass 112.0; SMILES O=S([O-])(O)=S; InChIKey DHCDFWKWKRSZHF-UHFFFAOYSA-M

Synonyms: HS2O3-; Hyposulfite; S2O3; S2O3-; S2O3-2; S2O32-; Thiosulfate; Thiosulfuric acid

KEGG C00320, C05529; MetaCyc S2O3; ChEBI 33542; BiGG tsul

Formed in:
- H2O + Trithionate => Sulfate + H+ + H2S2O3 (rxn01415, EC 3.12.1.1)
- H2O [inside] + ATP [inside] + H2S2O3 [outside] => ADP [inside] + Phosphate [inside] + H+ [inside] + H2S2O3 [inside] (rxn05176, EC 3.6.3.25, 7.3.2.d)
- H+ [outside] + H2S2O3 [outside] <=> H+ [inside] + H2S2O3 [inside] (rxn05728)
- H2S2O3 [inside] <=> H2S2O3 [outside] (rxn09330)
- 2 H+ [inside] + Tetrathionate [outside] + mql7 [inside] <=> 2 H+ [outside] + 2 H2S2O3 [outside] + Menaquinone 7 [inside] (rxn13751)
- Tetrathionate [inside] + methymenaquinol 7 [outside] <=> 2 H2S2O3 [inside] + methylmenaquinone 7 [outside] (rxn13752)
- Sulfite + Trithionate + Donor-H2 <=> H2S2O3 + Acceptor (rxn20677)
- H2O + Tetrathionate => Sulfate + H+ + S + H2S2O3 (rxn21157)
- Sulfate + 3 H+ + 2 e- <=> H2O + H2S2O3 (rxn22255)
- 4 H2O + O2 + 5 S <=> 4 H+ + Sulfite + 2 H2S + H2S2O3 (rxn24706)
- Tetrathionate + Donor-H2 <=> 2 H2S2O3 + Acceptor (rxn24854, EC 1.97.1.-)
- 2 Sulfate + 11 H+ + 8 e- <=> 5 H2O + H2S2O3 (rxn27207)
- Trithionate [outside] + Menaquinol 8 [inside] <=> Sulfite [outside] + H2S2O3 [outside] + Menaquinone 8 [inside] (rxn30531)
- Trithionate [inside] + Ubiquinol-8 [outside] <=> Sulfite [inside] + H2S2O3 [inside] + Ubiquinone-8 [outside] (rxn30532)
- Tetrathionate [outside] + Menaquinol 8 [inside] <=> 2 H2S2O3 [outside] + Menaquinone 8 [inside] (rxn30533)
- Tetrathionate [inside] + Ubiquinol-8 [outside] <=> 2 H2S2O3 [inside] + Ubiquinone-8 [outside] (rxn30534)
- H2O [inside] + ATP [inside] + H2S2O3 [inside] => ADP [inside] + Phosphate [inside] + H+ [inside] + H2S2O3 [outside] (rxn34412)
- 2 H+ + Tetrathionate + 2 e- <=> 2 H2S2O3 (rxn40039)
- H+ + Sulfite + H2S + ETR-Quinones <=> H2S2O3 + ETR-Quinols (rxn41811, EC 1.8.5.5)
- H+ + Sulfite + H2S + Menaquinones <=> H2S2O3 + Menaquinols (rxn42407)
- Sulfite + H2S + 2 Cytochromes-c3-Oxidized <=> H+ + H2S2O3 + 2 Cytochromes-c3-Reduced (rxn43243, EC 1.8.2.5)
- H+ + Sulfite + H2S => 2 GSH + H2S2O3 (rxn45894, EC 2.8.1.3)
- 2 H+ [outside] + Tetrathionate [outside] + Donor-H2 [inside] <=> 2 H+ [inside] + 2 H2S2O3 [outside] + Acceptor [inside] (rxn47978, EC 1.21.99.M4)
- Trithionate + Donor-H2 <=> H+ + Sulfite + H2S2O3 + Acceptor (rxn48361)
- H+ + Sulfite + H2S + Ubidecarenone <=> H2S2O3 + ubiquinol(10) (rxn50795)
- H+ + Sulfite + H2S + a_quinone <=> H2S2O3 + a quinol (rxn53008)
- 2 H+ + Sulfite + H2S + a menaquinone <=> H2S2O3 + a menaquinol (rxn53037)
- Sulfite + H2S + 2 Fe(III)-[cytochrome c3] <=> H2S2O3 + 2 Fe(II)-[cytochrome c3] (rxn53224)
- Sulfite + H2S + 2 an oxidized type I cytochrome c3 <=> H+ + H2S2O3 + 2 a reduced type I cytochrome c3 (rxn57331)
- Sulfate [inside] + 3 H+ [inside] + 2 e- [outside] <=> H2O [inside] + H2S2O3 [inside] (rxn59195)
- 2 Sulfate [inside] + 11 H+ [inside] + 8 e- [outside] <=> 5 H2O [inside] + H2S2O3 [inside] (rxn59227)
- 2 H+ [outside] + Tetrathionate [outside] + 2 e- [inside] <=> 2 H2S2O3 [outside] (rxn59234)
Consumed in:
- 2 Cytochrome c3+ + 2 H2S2O3 <=> 2 Cytochrome c2+ + Tetrathionate (rxn00023, EC 1.8.2.2)
- H2S2O3 => S + Sulfite (rxn00625)
- HCN + H2S2O3 => H+ + Sulfite + Thiocyanate (rxn01416, EC 2.8.1.1)
- Pyruvate + H2S2O3 => Sulfite + Mercaptopyruvate (rxn02229, EC 2.8.1.2)
- H2S2O3 + O-Acetyl-L-serine <=> Acetate + H+ + S-sulfocysteine (rxn02246, EC 2.5.1.47, 2.5.1.48)
- 2 H2S2O3 + Decylubiquinone <=> Tetrathionate + Decylubiquinol (rxn04961, EC 1.8.5.2)
- H2S2O3 + O-Acetyl-L-serine + trdrd <=> Acetate + H+ + Sulfite + L-Cysteine + trdox (rxn05733, EC 2.5.1.47, 2.5.1.49)
- 2 GSH + H2S2O3 => H+ + Sulfite + Oxidized glutathione + H2S (rxn06060, EC 2.8.1.3)
- H2S2O3 + O-Acetyl-L-homoserine + trdrd <=> Acetate + H+ + Sulfite + Homocysteine + trdox (rxn06078)
- H2S2O3 + DTE <=> Sulfite + H2S + Dithioerythritol disulfide (rxn06309, EC 2.8.1.5)
- H2S2O3 + Cytochrome c3 <=> Sulfite + H2S + Ferrocytochrome c3 (rxn06846, EC 2.8.1.5)
- H2S2O3 + H2 => H+ + Sulfite + H2S (rxn10615)
- H2S2O3 + DTE => H+ + Sulfite + H2S + Oxidized dithioerythritol (rxn11645, EC 2.8.1.5)
- H2S2O3 [inside] + mql7 [outside] <=> H+ [inside] + Sulfite [inside] + H2S [inside] + Menaquinone 7 [outside] (rxn13749)
- H2S2O3 [inside] + methymenaquinol 7 [outside] <=> H+ [inside] + Sulfite [inside] + H2S [inside] + methylmenaquinone 7 [outside] (rxn13750)
- 2 H2S2O3 + Quinones <=> Tetrathionate + Reduced-Quinones (rxn17277, EC 1.8.5.2)
- H2S2O3 + 2 Cytochromes-C-Oxidized + SoxZY-Proteins <=> 2 Cytochromes-C-Reduced + SoxZY-Thiocysteine-Sulfate (rxn22260)
- H2S2O3 + 2 Thiols <=> H+ + Sulfite + H2S + Disulfides (rxn24684, EC 2.8.1.3)
- H2S2O3 + Donor-H2 <=> H+ + Sulfite + H2S + Acceptor (rxn24827, EC 1.97.1.-)
- H2S2O3 + Red-Thioredoxin <=> H+ + Sulfite + H2S + Ox-Thioredoxin (rxn26395, EC 2.8.1.-)
- 2 H2S2O3 + 2 Cytochromes-C-Oxidized <=> 2 H+ + Tetrathionate + 2 Cytochromes-C-Reduced (rxn27320, EC 1.8.2.2)
- H2S2O3 [inside] + Menaquinol 8 [outside] <=> H+ [inside] + Sulfite [inside] + H2S [inside] + Menaquinone 8 [outside] (rxn30529)
- H2S2O3 [inside] + 2-Demethylmenaquinol 8 [outside] <=> H+ [inside] + Sulfite [inside] + H2S [inside] + 2-Demethylmenaquinone 8 [outside] (rxn30530)
- H2S2O3 + O-Acetyl-L-serine => Acetate + H+ + L-Selenocysteine (rxn34662, EC 2.5.1.144, 2.5.1.47)
- 2 H2S2O3 + Vitamin K1 <=> Tetrathionate + Phytonadiol (rxn35651, EC 1.8.5.2)
- 2 H2S2O3 + p-Benzosemiquinone <=> H+ + Quinol + Tetrathionate (rxn35652, EC 1.8.5.2)
- 2 H2S2O3 + 2-Demethylmenaquinone 8 <=> Tetrathionate + 2-Demethylmenaquinol 8 (rxn35653, EC 1.8.5.2)
- 2 H2S2O3 + Demethylphylloquinone <=> Tetrathionate + 3-phytyl-1,4-naphtoquinol (rxn35654, EC 1.8.5.2)
- 2 H2S2O3 + Ubiquinone-8 <=> Tetrathionate + Ubiquinol-8 (rxn35655, EC 1.8.5.2)
- 2 H2S2O3 + Ubiquinone-9 <=> Tetrathionate + ubiquinol(9) (rxn35656, EC 1.8.5.2)
- 2 H2S2O3 + Ubidecarenone <=> Tetrathionate + ubiquinol(10) (rxn35657, EC 1.8.5.2)
- H2S2O3 + Menaquinol <=> H+ + Sulfite + H2S + mql7 (rxn40038)
- 5 H2O + 8 Cytochrome c3+ + H2S2O3 <=> 2 Sulfate + 3 H+ + 8 Cytochrome c2+ (rxn40040)
- GSH + H2S2O3 => Sulfite + S-Sulfanylglutathione (rxn40668)
- H2S2O3 + C15812 + 2 Cytochromes-C-Oxidized <=> 2 H+ + 2 Cytochromes-C-Reduced + SoxY-Thiocysteine-S-Sulfate (rxn44982, EC 2.8.5.2)
- H2S2O3 + 2 Cytochromes-C-Oxidized + L-Cysteine-Desulfurases <=> 2 H+ + 2 Cytochromes-C-Reduced + SoxY-Thiocysteine-Sulfate (rxn45544)
- H2S2O3 + phosphoserine => Phosphate + L-Selenocysteine (rxn45672, EC 2.8.5.1)
- 3 H2O + H2S2O3 + 2 Acceptor <=> 3 H+ + 2 Sulfite + 2 Donor-H2 (rxn46249)
- 2 H2S2O3 + Quinones <=> Tetrathionate (rxn47262, EC 1.8.5.2)
- 5 H2O [inside] + H2S2O3 [inside] + 4 Cytochrome-C-ox [inside] <=> 2 Sulfate [inside] + H+ [inside] + 10 H+ [outside] + 4 Cytochrome-C-red [inside] (rxn48583)
- 2 H2S2O3 + Cytochrome-C-ox <=> 2 H+ + Tetrathionate + Cytochrome-C-red (rxn48585)
- HCN + H2S2O3 => H+ + Sulfite + isothiocyanate (rxn49102)
- 2 H2S2O3 + 2 Fe(III)-[cytochrome c] <=> 2 H+ + Tetrathionate + 2 Fe(II)-[cytochrome c] (rxn49357)
- H2S2O3 + 2 Fe(III)-[cytochrome c] + S-sulfanyl-L-cysteinyl-[SoxY protein] <=> 2 H+ + 2 Fe(II)-[cytochrome c] + S-(2-sulfodisulfanyl)-L-cysteinyl-[SoxY protein] (rxn53102)
- H2S2O3 + 2 Fe(III)-[cytochrome c] + L-cysteinyl-[SoxY protein] <=> 2 H+ + 2 Fe(II)-[cytochrome c] + S-sulfosulfanyl-L-cysteinyl-[SoxY protein] (rxn54144)